MNXR113909: 3-O-[alpha-L-Rha-(1->4)-[alpha-L-Rha-(1->2)]-beta-D-Glc]diosgenin (3-O-beta-D-Glc-diosgenin-forming)

Reaction: 2 L-rhamnopyranose + diosgenin 3-O-beta-D-glucoside = dioscin + 2 H2O
Mass and charge balanced.
Compounds:
- L-rhamnopyranose (MNXM1364300; chebi:62346), C6H12O5, charge 0, SMILES C[C@@H]1OC(O)[C@H](O)[C@H](O)[C@H]1O
- diosgenin 3-O-beta-D-glucoside (MNXM1368618; chebi:74020), C33H52O8, charge 0, SMILES C[C@@H]1CC[C@@]2(OC1)O[C@H]1C[C@H]3[C@@H]4CC=C5C[C@@H](O[C@@H]6O[C@H](CO)[C@@H](O)[C@H](O)[C@H]6O)CC[C@]5(C)[C@H]4CC[C@]3(C)[C@H]1[C@@H]2C
- dioscin (MNXM737428; chebi:74023), C45H72O16, charge 0, SMILES C[C@@H]1CC[C@@]2(OC1)O[C@H]1C[C@H]3[C@@H]4CC=C5C[C@@H](O[C@@H]6O[C@H](CO)[C@@H](O[C@@H]7O[C@@H](C)[C@H](O)[C@@H](O)[C@H]7O)[C@H](O)[C@H]6O[C@@H]6O[C@@H](C)[C@H](O)[C@@H](O)[C@H]6O)CC[C@]5(C)[C@H]4CC[C@]3(C)[C@H]1[C@@H]2C
- H2O (WATER; mnx:WATER), H2O, charge 0, SMILES [H]O[H]
EC numbers: 3.2.1.190 (dioscin glycosidase (3-O-beta-D-Glc-diosgenin-forming)); 3.2.1.40 (alpha-L-rhamnosidase)

The same reaction in each source database:
- KEGG R10582 (3-O-[alpha-L-Rha-(1->4)-[alpha-L-Rha-(1->2)]-beta-D-Glc]diosgenin (3-O-beta-D-Glc-diosgenin-forming)): Dioscin + 2 H2O <=> 2 L-Rhamnose + Diosgenin 3-O-beta-D-glucopyranoside
- MetaCyc RXN-14574: dioscin + 2 H2O => 2 L-rhamnopyranose + 3-O-beta-D-glucosyl-diosgenin
- Rhea 38939: dioscin + 2 H2O = diosgenin 3-O-beta-D-glucoside + 2 L-rhamnopyranose
- ModelSEED rxn40340 (3-O-[alpha-L-Rha-(1->4)-[alpha-L-Rha-(1->2)]-beta-D-Glc]diosgenin (3-O-beta-D-Glc-diosgenin-forming)): 2 H2O + Dioscin = 2 L-Rhamnose + Diosgenin 3-O-beta-D-glucopyranoside
- ModelSEED rxn45547: 2 H2O + 3-O-[alpha-L-Rha-(1->4)-[alpha-L-Rha-(1->2)]-beta-D-Glc]-diosgenin = 2 L-Rhamnose + 3-O-beta-D-glucosyl-diosgenin
